Data on one enzyme class from the literature (BRENDA) (part 5 of 10)

Inhibitors (-) (continued):
- N-(3,5-dichlorophenyl)-N'-[3-(1,3-dioxo-1,3-dihydro-2H-isoindol-2-yl)propyl]urea (100% activity compared to control, at 0.025 mM); Mus musculus [Dato 2018]
- N-(3,5-dichlorophenyl)-N'-[3-(1,3-dioxo-1,3-dihydro-2H-isoindol-2-yl)propyl]urea (104% activity compared to control, at 0.025 mM); Homo sapiens [Dato 2018]
- N-(3,5-difluorophenyl)-N'-[3-(1,3-dioxo-1,3-dihydro-2H-isoindol-2-yl)propyl]urea (103% activity compared to control, at 0.025 mM); Homo sapiens [Dato 2018]
- N-(3,5-difluorophenyl)-N'-[3-(1,3-dioxo-1,3-dihydro-2H-isoindol-2-yl)propyl]urea (88.4% activity compared to control, at 0.025 mM); Mus musculus [Dato 2018]
- N-(3,5-dimethoxyphenyl)-N'-[3-(1,3-dioxo-1,3-dihydro-2H-isoindol-2-yl)propyl]urea (103% activity compared to control, at 0.025 mM); Mus musculus [Dato 2018]
- N-(3,5-dimethoxyphenyl)-N'-[3-(1,3-dioxo-1,3-dihydro-2H-isoindol-2-yl)propyl]urea (110% activity compared to control, at 0.025 mM); Homo sapiens [Dato 2018]
- N-(3,5-dimethylphenyl)-N'-[3-(1,3-dioxo-1,3-dihydro-2H-isoindol-2-yl)propyl]urea (105% activity compared to control, at 0.025 mM); Homo sapiens [Dato 2018]
- N-(3,5-dimethylphenyl)-N'-[3-(1,3-dioxo-1,3-dihydro-2H-isoindol-2-yl)propyl]urea (94.7% activity compared to control, at 0.025 mM); Mus musculus [Dato 2018]
- N-(3,5-dinitrophenyl)-N'-[3-(1,3-dioxo-1,3-dihydro-2H-isoindol-2-yl)propyl]urea (80.5% activity compared to control, at 0.025 mM); Homo sapiens [Dato 2018]
- N-(3,5-dinitrophenyl)-N'-[3-(1,3-dioxo-1,3-dihydro-2H-isoindol-2-yl)propyl]urea (85.3% activity compared to control, at 0.025 mM); Mus musculus [Dato 2018]
- N-(4-bromophenyl)-N'-[3-(1,3-dioxo-1,3-dihydro-2H-isoindol-2-yl)propyl]urea (104% activity compared to control, at 0.025 mM); Homo sapiens [Dato 2018]
- N-(4-bromophenyl)-N'-[3-(1,3-dioxo-1,3-dihydro-2H-isoindol-2-yl)propyl]urea (94.5% activity compared to control, at 0.025 mM); Mus musculus [Dato 2018]
- N-(4-chlorophenyl)-N'-[3-(1,3-dioxo-1,3-dihydro-2H-isoindol-2-yl)propyl]urea (112% activity compared to control, at 0.025 mM); Homo sapiens [Dato 2018]
- N-(4-chlorophenyl)-N'-[3-(1,3-dioxo-1,3-dihydro-2H-isoindol-2-yl)propyl]urea (64.0% activity compared to control, at 0.025 mM); Mus musculus [Dato 2018]
- N-[3',5'-bis(trifluoromethyl)[1,1'-biphenyl]-2-yl]-N'-[3-(1,3-dioxo-1,3-dihydro-2H-isoindol-2-yl)propyl]urea (72.5% activity compared to control, at 0.025 mM); Homo sapiens [Dato 2018]
- N-[3',5'-bis(trifluoromethyl)[1,1'-biphenyl]-2-yl]-N'-[3-(1,3-dioxo-1,3-dihydro-2H-isoindol-2-yl)propyl]urea (87.8% activity compared to control, at 0.025 mM); Mus musculus [Dato 2018]
- N-[3',5'-bis(trifluoromethyl)[1,1'-biphenyl]-3-yl]-N'-[3-(1,3-dioxo-1,3-dihydro-2H-isoindol-2-yl)propyl]urea (100% activity compared to control, at 0.025 mM); Homo sapiens [Dato 2018]
- N-[3',5'-bis(trifluoromethyl)[1,1'-biphenyl]-3-yl]-N'-[3-(1,3-dioxo-1,3-dihydro-2H-isoindol-2-yl)propyl]urea (73.5% activity compared to control, at 0.025 mM); Mus musculus [Dato 2018]
- N-[3',5'-bis(trifluoromethyl)[1,1'-biphenyl]-4-yl]-N'-[3-(1,3-dioxo-1,3-dihydro-2H-isoindol-2-yl)propyl]urea (58.2% activity compared to control, at 0.025 mM); Mus musculus [Dato 2018]
- N-[3',5'-bis(trifluoromethyl)[1,1'-biphenyl]-4-yl]-N'-[3-(1,3-dioxo-1,3-dihydro-2H-isoindol-2-yl)propyl]urea (90.2% activity compared to control, at 0.025 mM); Homo sapiens [Dato 2018]
- N-[3,5-bis(trifluoromethyl)phenyl]-5-(1,3-dioxo-1,3-dihydro-2H-isoindol-2-yl)pentanamide (71.8% activity compared to control, at 0.025 mM; 90.8% activity compared to control, at 0.025 mM); Mus musculus [Dato 2018]
- N-[3,5-bis(trifluoromethyl)phenyl]-5-(1,3-dioxo-1,3-dihydro-2H-isoindol-2-yl)pentanamide (81.3% activity compared to control, at 0.025 mM; 91.1% activity compared to control, at 0.025 mM); Homo sapiens [Dato 2018]
- N-[3,5-bis(trifluoromethyl)phenyl]-N'-[2-(1,3-dioxo-1,3-dihydro-2H-isoindol-2-yl)ethyl]urea (108% activity compared to control, at 0.025 mM); Mus musculus [Dato 2018]
- N-[3,5-bis(trifluoromethyl)phenyl]-N'-[2-(1,3-dioxo-1,3-dihydro-2H-isoindol-2-yl)ethyl]urea (97.4% activity compared to control, at 0.025 mM); Homo sapiens [Dato 2018]
- N-[3,5-bis(trifluoromethyl)phenyl]-N'-[3-(1,3-dioxo-1,3,4,5,6,7-hexahydro-2H-isoindol-2-yl)propyl]urea (64.8% activity compared to control, at 0.025 mM); Homo sapiens [Dato 2018]
- N-[3,5-bis(trifluoromethyl)phenyl]-N'-[3-(1,3-dioxo-1,3,4,5,6,7-hexahydro-2H-isoindol-2-yl)propyl]urea (71.0% activity compared to control, at 0.025 mM); Mus musculus [Dato 2018]
- N-[3,5-bis(trifluoromethyl)phenyl]-N'-[3-(1,3-dioxo-1,3-dihydro-2H-isoindol-2-yl)propyl]urea (5.25% activity compared to control, at 0.025 mM); Mus musculus [Dato 2018]
- N-[3,5-bis(trifluoromethyl)phenyl]-N'-[3-(1,3-dioxo-1,3-dihydro-2H-isoindol-2-yl)propyl]urea (noncompetitive inhibition, 64.1% activity compared to control, at 0.025 mM); Homo sapiens [Dato 2018]
- N-[3,5-bis(trifluoromethyl)phenyl]-N'-[3-[(3aR,4S,7R,7aS)-1,3-dioxo-1,3,3a,4,7,7a-hexahydro-2H-4,7-methanoisoindol-2-yl]propyl]urea (84.8% activity compared to control, at 0.025 mM); Homo sapiens [Dato 2018]
- N-[3,5-bis(trifluoromethyl)phenyl]-N'-[3-[(3aR,4S,7R,7aS)-1,3-dioxo-1,3,3a,4,7,7a-hexahydro-2H-4,7-methanoisoindol-2-yl]propyl]urea (96.6% activity compared to control, at 0.025 mM); Mus musculus [Dato 2018]
- N-[3,5-bis(trifluoromethyl)phenyl]-N'-[3-[(3aR,7aS)-1,3-dioxo-1,3,3a,4,7,7a-hexahydro-2H-isoindol-2-yl]propyl]urea (72.4% activity compared to control, at 0.025 mM); Homo sapiens [Dato 2018]
- N-[3,5-bis(trifluoromethyl)phenyl]-N'-[3-[(3aR,7aS)-1,3-dioxo-1,3,3a,4,7,7a-hexahydro-2H-isoindol-2-yl]propyl]urea (82.9% activity compared to control, at 0.025 mM); Mus musculus [Dato 2018]
- N-[3,5-bis(trifluoromethyl)phenyl]-N'-[3-[(3aR,7aS)-1,3-dioxooctahydro-2H-isoindol-2-yl]propyl]urea (80.6% activity compared to control, at 0.025 mM); Homo sapiens [Dato 2018]
- N-[3,5-bis(trifluoromethyl)phenyl]-N'-[3-[(3aR,7aS)-1,3-dioxooctahydro-2H-isoindol-2-yl]propyl]urea (89.1% activity compared to control, at 0.025 mM); Mus musculus [Dato 2018]
- N-[3,5-bis(trifluoromethyl)phenyl]-N'-[4-(1,3-dioxo-1,3-dihydro-2H-isoindol-2-yl)butyl]urea (15.6% activity compared to control, at 0.025 mM); Mus musculus [Dato 2018]
- N-[3,5-bis(trifluoromethyl)phenyl]-N'-[4-(1,3-dioxo-1,3-dihydro-2H-isoindol-2-yl)butyl]urea (competitive inhibition, 68.5% activity compared to control, at 0.025 mM); Homo sapiens [Dato 2018]
- N-[3,5-bis(trifluoromethyl)phenyl]-N'-[5-(1,3-dioxo-1,3-dihydro-2H-isoindol-2-yl)pentyl]urea (22.5% activity compared to control, at 0.025 mM); Mus musculus [Dato 2018]
- N-[3,5-bis(trifluoromethyl)phenyl]-N'-[5-(1,3-dioxo-1,3-dihydro-2H-isoindol-2-yl)pentyl]urea (49.3% activity compared to control, at 0.025 mM); Homo sapiens [Dato 2018]
- N-[3-(1,3-dioxo-1,3-dihydro-2H-isoindol-2-yl)propyl]-4-phenylpiperazine-1-carboxamide (101% activity compared to control, at 0.025 mM); Mus musculus [Dato 2018]
- N-[3-(1,3-dioxo-1,3-dihydro-2H-isoindol-2-yl)propyl]-4-phenylpiperazine-1-carboxamide (106% activity compared to control, at 0.025 mM); Homo sapiens [Dato 2018]
- N-[3-(1,3-dioxo-1,3-dihydro-2H-isoindol-2-yl)propyl]-N'-(4-fluorophenyl)urea (101% activity compared to control, at 0.025 mM); Mus musculus [Dato 2018]
- N-[3-(1,3-dioxo-1,3-dihydro-2H-isoindol-2-yl)propyl]-N'-(4-fluorophenyl)urea (107% activity compared to control, at 0.025 mM); Homo sapiens [Dato 2018]
- N-[3-(1,3-dioxo-1,3-dihydro-2H-isoindol-2-yl)propyl]-N'-(4-methoxyphenyl)urea (107% activity compared to control, at 0.025 mM); Homo sapiens [Dato 2018]
- N-[3-(1,3-dioxo-1,3-dihydro-2H-isoindol-2-yl)propyl]-N'-(4-methoxyphenyl)urea (90.4% activity compared to control, at 0.025 mM); Mus musculus [Dato 2018]
- N-[3-(1,3-dioxo-1,3-dihydro-2H-isoindol-2-yl)propyl]-N'-(4-methylphenyl)urea (100% activity compared to control, at 0.025 mM); Mus musculus [Dato 2018]
- N-[3-(1,3-dioxo-1,3-dihydro-2H-isoindol-2-yl)propyl]-N'-(4-methylphenyl)urea (105% activity compared to control, at 0.025 mM); Homo sapiens [Dato 2018]
- N-[3-(1,3-dioxo-1,3-dihydro-2H-isoindol-2-yl)propyl]-N'-(4-nitrophenyl)urea (76.5% activity compared to control, at 0.025 mM); Mus musculus [Dato 2018]
- N-[3-(1,3-dioxo-1,3-dihydro-2H-isoindol-2-yl)propyl]-N'-(4-nitrophenyl)urea (85.3% activity compared to control, at 0.025 mM); Homo sapiens [Dato 2018]
- N-[3-(1,3-dioxo-1,3-dihydro-2H-isoindol-2-yl)propyl]-N'-[4-(trifluoromethyl)phenyl]urea (116% activity compared to control, at 0.025 mM); Homo sapiens [Dato 2018]
- N-[3-(1,3-dioxo-1,3-dihydro-2H-isoindol-2-yl)propyl]-N'-[4-(trifluoromethyl)phenyl]urea (92.5% activity compared to control, at 0.025 mM); Mus musculus [Dato 2018]
- N-[3-(1,3-dioxo-1,3-dihydro-2H-isoindol-2-yl)propyl]-N'-phenylurea (107% activity compared to control, at 0.025 mM); Mus musculus [Dato 2018]
- N-[3-(1,3-dioxo-1,3-dihydro-2H-isoindol-2-yl)propyl]-N'-phenylurea (108% activity compared to control, at 0.025 mM); Homo sapiens [Dato 2018]
- N-ethylmaleimide (50% inhibition at 50 mM in 10 min); Homo sapiens [Sando 1985]
- N-ethylmaleimide (72% inhibition at 3 mM); Rattus sp. [Brown 1980]
- N-ethylmaleimide (complete loss of activity); Rattus sp., Saccharomyces cerevisiae [Tuhackovaá 1980, Taketani 1981]
- N-ethylmaleimide (for acid and neutral cholesterol esterases); Homo sapiens [Negre 1987]
- N-ethylmaleimide (modest inactivation); Rattus sp. [Natarajan 1996]
- Na+ (93% residual activity at mM); Acinetobacter sp. [Du 2010]
- NaCl (25% inhibition at 0.15 M); Homo sapiens [Sando 1985]
- NaCl (31% inhibition at 1 mM); Homo sapiens, Mus musculus [Okazaki 2008]
- NaCl (44% inhibition at 0.5 M); Rattus sp. [van Berkel 1980]
- NaCl (acid and neutral cholesterol esterases); Homo sapiens [Negre 1987]
- NaF; Bos taurus [Thomas 1983, Cook 1983b]
- NaF (50% inhibition at 3 mM); Bos taurus [Cook 1983a]
- NaF (54% inhibition at 1 mM); Rattus sp. [van Berkel 1980]
- NaF (65% inhibition at 5 mM); Rattus sp. [Brown 1980]
- NaF (abolishes activity at 0.15 M); Homo sapiens [Sando 1985]
- NaN3 (93.6% residual activity at 1 mM); Acinetobacter sp. [Du 2010]
- NCI0040784; Homo sapiens [John 2011]
- nifedipine (mixed-type, study on kinetics in presence of Triton X-100 or taurocholate); Bos taurus [Chiou 2006]
- O-butyl phenylcarbamothioate; Homo sapiens [John 2011]
- oleate (25-40% inhibition at 0.002-0.003 mM); Rattus sp. [Wee 1993]
- OPT-GK-1; Homo sapiens [John 2011]
- OPT-NCI-1; Homo sapiens [John 2011]
- OPT-SEW-5; Homo sapiens [John 2011]
- OPTCD-2; Homo sapiens [John 2011]
- p-bromophenacylbromide (strong inhibition at 0.2 mM); Oryctolagus cuniculus [Imanaka 1984]
- p-chloromercuribenzoate (1 mM, 78% residual activity); Streptomyces sp. [Xiang 2006]
- p-chloromercuribenzoate (76% inhibition at 1 mM); Rattus sp. [Brown 1980]
- p-chloromercuribenzoate (84% inhibition at 0.25 mM); Rattus sp. [van Berkel 1980]
- p-chloromercuribenzoic acid (1 mM, 75% residual activity); Streptomyces avermitilis [Xiang 2007]
- p-chloromercuribenzoic acid (1 mM, 78% residual activity); Streptomyces sp. [Xiang 2007]
- p-chloromercuribenzoic acid (1 mM, 87% residual activity); Streptomyces griseus [Xiang 2007]
- p-chloromercuriphenyl sulfonic acid (0.2 mM strongly inhibitory); Oryctolagus cuniculus [Imanaka 1984]
- p-hydroxymercuribenzoate (50% inhibition at 0.2-0.4 mM); Homo sapiens [Sando 1985]
- p-hydroxymercuribenzoate (strongest inactivation for acid cholesterol esterase, modest for neutral cholesterol esterase with pH optimum 6.0); Homo sapiens [Negre 1987]
- p-mercuribenzoate (15% and 80% inhibition at 1 and 8.3 mM, partially reversed by addition of DTT); Sus scrofa [Momsen 1977]
- p-mercuribenzoate (30% inhibition at 3 mM); Rattus sp. [Natarajan 1996]
- p-mercuribenzoate (60% inhibition); Saccharomyces cerevisiae [Taketani 1981]
- p-nitrophenyl-N-dodecyl-carbamate (80%-85% inhibition at 0.002-0.005 mM); Rattus sp. [Harrison 1990]
- p-nitrophenyl-N-octyl-carbamate (80%-85% inhibition at 0.002-0.005 mM); Rattus sp. [Harrison 1990]
- paraoxon (selective inhibitor); Mus musculus [Sakai 2014]
- phenyl-n-butylboronic acid (tight-binding competetive inhibitor); Sus scrofa [Feaster 1997]
- phenylboronic acid (50% inhibition at 10 mM); Homo sapiens [Sando 1985]
- Phenylmethylsulfonylfluoride (30% inhibition at 0.2 mM); Oryctolagus cuniculus [Imanaka 1984]
- Phenylmethylsulfonylfluoride (50% inhibition at 0.1 mM); Rattus sp. [Natarajan 1996]
- Phenylmethylsulfonylfluoride (marked inhibition after preincubation with taurocholat); Rattus sp. [Hyun 1972]
- phosphatidic acid (slight inhibition); Bos taurus [Tsujita 1993]
- phosphatidylcholine (slightly inhibitory at higher concentrations); Bos taurus [Tsujita 1993]
- phosphatidylethanolamine; Bos taurus [Tsujita 1993]
- phosphatidylinositol (inhibitory if included as aqueous sonicated dispersions at 2.5 mg/ml); Homo sapiens [Sando 1985]
- phosphatidylserine (complete inhibition at 0.05 mM for cholesteryl oleate hydrolysis, for triolein hydrolysis 65% inhibition, p-nitrophenyl butyrate hydrolysis not affected); Bos taurus [Tsujita 1993]
- phosphatidylserine (inhibitory if included as aqueous sonicated dispersions at 2.5 mg/ml); Homo sapiens [Sando 1985]
- PMSF; Pseudomonas aeruginosa [Sugihara 2002]
- progesterone (38% inhibition at 0.06 mM); Mus musculus [Tomita 1996]
- progesterone (marked inhibition, additive effect if chloroquine is present); Homo sapiens, Rattus sp. [Slotte 1986]
- Protamine sulfate (18% inhibition at 500 mg/ml); Rattus sp. [Brown 1980]
- Protamine sulfate (55% inhibition at 0.36 M); Rattus sp. [van Berkel 1980]
- resveratrol; Homo sapiens, Rattus norvegicus [Sbarra 2005]
- SDS (33% inhibition at 1%); Ophiostoma piceae [Calero-Rueda 2002]
- SDS (50.3% residual activity at 0.1% (w/v)); Acinetobacter sp. [Du 2010]
- SEW00846; Homo sapiens [John 2011]
- simvastatin (mixed-type, study on kinetics in presence of Triton X-100 or taurocholate); Bos taurus [Chiou 2006]
- sodium cholate (50% inhibition at 0.05-0.1% v/v); Rattus sp. [Durham 1984]
- sodium deoxycholate (complete inhibition); Rattus sp. [Durham 1984]
- Sodium dodecyl sulfate (complete inactivation); Rattus sp. [Durham 1984]
- sodium taurocholic acid (inhibition higher than 2.5 mM for cholesteryl oleate and triolein hydrolysis); Rattus sp. [Natarajan 1996]
- sodium taurocholic acid (marked inhibition above 0.015 mM); Oryctolagus cuniculus [Hajjar 1983]
- taurocholate; Sus scrofa [Stoddard Hatch 2002]
- taurocholate (inhibits CRL1, not CRL3); Limtongozyma cylindracea [Stoddard Hatch 2002]
- testosterone (19% inhibition at 0.035 mM); Mus musculus [Tomita 1996]
- tetraethyl 4-oxo-2-phenyl-4H-chromene-5,7-diyl bis(phosphate); Sus scrofa [Wei 2014]
- Triton X-100; Pseudomonas aeruginosa [Sugihara 2002]
- Triton X-100 (0.1% v/v, 12% substrate hydrolyzed in the presence of bile salts); Rattus sp. [Tuhackovaá 1980]
- Triton X-100 (20% inactivation at 20 mM); Rattus sp. [van Berkel 1980]
- Triton X-100 (39% inhibition at 0.1%); Ophiostoma piceae [Calero-Rueda 2002]
- Triton X-100 (complete inactivation); Rattus sp. [Durham 1984]
- Triton X-100 (inhibition above 0.1% w/v); Saccharomyces cerevisiae [Taketani 1981]
- Tween 20 (0.3%, 25% residual activity); Streptomyces avermitilis [Xiang 2007]
- Tween 20 (0.3%, 45% residual activity); Streptomyces sp. [Xiang 2007]
- Tween 20 (0.3%, 50% residual activity); Streptomyces griseus [Xiang 2007]
- Tween 20 (15% inhibition at 1%); Ophiostoma piceae [Calero-Rueda 2002]
- Tween 40 (0.1% v/v, hydrolysis not detectable); Rattus sp. [Tuhackovaá 1980]
- Tween 40 (40% inhibition at 1%); Ophiostoma piceae [Calero-Rueda 2002]
- Tween 60 (48% inhibition at 1%); Ophiostoma piceae [Calero-Rueda 2002]
- Tween 80 (0.3%, 30% residual activity); Streptomyces sp. [Xiang 2007]
- Tween 80 (0.3%, 90% residual activity); Streptomyces griseus [Xiang 2007]
- Tween 80 (51% inhibition at 1%); Ophiostoma piceae [Calero-Rueda 2002]
- Tween 80 (90.1% residual activity at 1 mM); Acinetobacter sp. [Du 2010]
- wine polyphenolic extract; Homo sapiens, Rattus norvegicus [Sbarra 2005]
- Zn2+ (at very low concentrations); Rattus sp. [Wee 1993]

Ki:
- inhibition kinetics; Bos taurus [Pietsch 2002]
- 0.000011 mM for 4-chloro-3-(4-cyclohexylbutoxy)isocoumarin; Sus scrofa [Heynekamp 2008]
- 0.000019 mM for 4-chloro-3-(3-cyclopentylpropoxy)isocoumarin; Sus scrofa [Heynekamp 2008]
- 0.000025 mM for 6-chloro-3-(2-cyclohexylethyl)-2H-pyran-2-one (pH 7.4, 25°C); Sus scrofa [Stoddard Hatch 2002]
- 0.0000341 mM for 2-(dimethylamino)-6,7-dihydro-4H,5H-cyclopenta[4,5]thieno[2,3-d][1,3]oxazin-4-one (pH 7.0, 30°C, recombinant enzyme); Mus musculus [Dato 2018]
- 0.00004 mM for 6-chloro-3-cyclopentyl-2H-pyran-2-one (pH 7.4, 25°C); Sus scrofa [Stoddard Hatch 2002]
- 0.000058 mM for 6-chloro-5-(2-cyclohexylethyl)-3-methyl-2H-pyran-2-one (pH 7.4, 25°C); Sus scrofa [Stoddard Hatch 2002]
- 0.000063 mM for 6-chloro-3-(3-cyclohexylpropyl)-2H-pyran-2-one (pH 7.4, 25°C); Sus scrofa [Stoddard Hatch 2002]
- 0.00013 mM for 6-chloro-3-(2-phenylethyl)-2H-pyran-2-one (pH 7.4, 25°C); Sus scrofa [Stoddard Hatch 2002]
- 0.00018 mM for 4-chloro-3-(3-cyclohexylpropoxy)isocoumarin; Sus scrofa [Heynekamp 2008]
- 0.00019 mM for 4-chloro-3-(4-cyclohexylcyclohexyloxy)isocoumarin; Sus scrofa [Heynekamp 2008]
- 0.0002 mM for (1R, alphaR)-2'-N-alpha-methylbenzylcarbamyl-1,1'-bi-2-naphthol (pH 7.0, 25°C); Bos taurus [Chiou 2005]
- 0.00021 mM for 6-chloro-3-(4-cyclohexylbutyl)-2H-pyran-2-one (CRL3, pH 7.4, 25°C); Limtongozyma cylindracea [Stoddard Hatch 2002]
- 0.00023 mM for 6-chloro-3-(3-cyclohexylpropyl)-2H-pyran-2-one (CRL3, pH 7.4, 25°C); Limtongozyma cylindracea [Stoddard Hatch 2002]
- 0.00026 mM for 4-chloro-3-(2-cyclopentylethoxy)isocoumarin; Sus scrofa [Heynekamp 2008]
- 0.000262 mM for 2-(dimethylamino)-5,6,7,8-tetrahydro-4H-[1]benzothieno[2,3-d][1,3]oxazin-4-one (pH 7.0, 30°C, recombinant enzyme); Mus musculus [Dato 2018]
- 0.00036 mM for 4-chloro-3-(cyclopentylmethoxy)isocoumarin; Sus scrofa [Heynekamp 2008]
- 0.0004 mM for (R)-exo-2-norbornyl-N-n-butylcarbamate (in sodium phosphate buffer (0.1 M, pH 7.0), at 25°C); Sus scrofa [Lin 2011]
- 0.0004 mM for benzene-1,3-di-N-n-octylcarbamate (in sodium phosphate buffer (0.1 M, pH 7.0), at 25°C); Sus scrofa [Chiou 2008]
- 0.0005 mM for (1R, alphaS)-2'-N-alpha-methylbenzylcarbamyl-1,1'-bi-2-naphthol (pH 7.0, 25°C); Bos taurus [Chiou 2005]
- 0.0005 mM for 6-chloro-3-(2-cyclopentylethyl)-5-methyl-2H-pyran-2-one (pH 7.4, 25°C); Sus scrofa [Stoddard Hatch 2002]
- 0.00051 mM for 6-chloro-5-methyl-3-(2-phenylethyl)-2H-pyran-2-one (pH 7.4, 25°C); Sus scrofa [Stoddard Hatch 2002]
- 0.00058 mM for 2-(diethylamino)-6,7-dihydro-4H,5H-cyclopenta[4,5]thieno[2,3-d][1,3]oxazin-4-one (pH 7.0, 25°C); Bos taurus [Pietsch 2002]
- 0.00058 mM for 6-chloro-3-(4-cyclohexylbutyl)-2H-pyran-2-one (pH 7.4, 25°C); Sus scrofa [Stoddard Hatch 2002]
- 0.00063 mM for 2-(dimethylamino)-1,5,6,7-tetrahydro-2H,4H-cyclopenta(4,5)thieno(2,3-d)(1,3)oxazin-4-one (pH 7.0); Bos taurus [Pietsch 2005]
- 0.0007 mM for 4-chloro-3-(2-cyclohexylethoxy)-7-nitroisocoumarin; Sus scrofa [Heynekamp 2008]
- 0.0007 mM for benzene-1,4-di-N-n-octylcarbamate (in sodium phosphate buffer (0.1 M, pH 7.0), at 25°C); Sus scrofa [Chiou 2008]
- 0.00073 mM for 6-chloro-3-(2-cyclohexylethyl)-2H-pyran-2-one (CRL3, pH 7.4, 25°C); Limtongozyma cylindracea [Stoddard Hatch 2002]
- 0.0008 mM for (R)-2'-N-butylcarbamyl-1,1'-bi-naphthol (pH 7.0, 25°C); Bos taurus [Chiou 2005]
- 0.0008 mM for 6-chloro-3-(2-cyclopentylethyl)-2H-pyran-2-one (pH 7.4, 25°C); Sus scrofa [Stoddard Hatch 2002]
- 0.00095 mM for 4-chloro-3-(cyclopentyloxy)isocoumarin; Sus scrofa [Heynekamp 2008]
- 0.001 mM for benzene-1,3-di-N-n-hexylcarbamate (in sodium phosphate buffer (0.1 M, pH 7.0), at 25°C); Sus scrofa [Chiou 2008]
- 0.00119 mM for N-[3,5-bis(trifluoromethyl)phenyl]-N'-[3-(1,3-dioxo-1,3-dihydro-2H-isoindol-2-yl)propyl]urea (pH 7.0, 30°C, recombinant enzyme); Mus musculus [Dato 2018]
- 0.0012 mM for 4-chloro-3-(2-cyclohexylethoxy)isocoumarin; Sus scrofa [Heynekamp 2008]
- 0.0012 mM for 4-chloro-3-(4-cyclohexylbutoxy)isocoumarin; Sus scrofa [Heynekamp 2008]
- 0.0012 mM for benzene-1,3-di-N-n-butylcarbamate (in sodium phosphate buffer (0.1 M, pH 7.0), at 25°C); Sus scrofa [Chiou 2008]
- 0.0012 mM for benzene-1,4-di-N-n-hexylcarbamate (in sodium phosphate buffer (0.1 M, pH 7.0), at 25°C); Sus scrofa [Chiou 2008]
- 0.0013 mM for (S)-2'-N-butylcarbamyl-1,1'-bi-naphthol (pH 7.0, 25°C); Bos taurus [Chiou 2005]
- 0.0013 mM for (S)-endo-2-norbornyl-N-n-butyl-carbamate (in sodium phosphate buffer (0.1 M, pH 7.0), at 25°C); Sus scrofa [Lin 2011]
- 0.0016 mM for benzene-1,3-di-N-t-butylcarbamate (in sodium phosphate buffer (0.1 M, pH 7.0), at 25°C); Sus scrofa [Chiou 2008]
- 0.00164 mM for 2-(diethylamino)-5-methyl-5,6,7,8-tetrahydro-4H-(1)benzothieno(2,3-d)(1,3)oxazin-4-one (pH 7.0); Bos taurus [Pietsch 2005]
- 0.0017 mM for benzene-1,3-di-N-benzylcarbamate (in sodium phosphate buffer (0.1 M, pH 7.0), at 25°C); Sus scrofa [Chiou 2008]
- 0.0018 mM for 4-chloro-3-(cyclohexylmethoxy)isocoumarin; Sus scrofa [Heynekamp 2008]
- 0.0018 mM for benzene-1,4-di-N-n-butylcarbamate (in sodium phosphate buffer (0.1 M, pH 7.0), at 25°C); Sus scrofa [Chiou 2008]
- 0.0019 mM for 2-(diethylamino)-5,6,7,8-tetrahydro-4H-[1]benzothieno[2,3-d][1,3]oxazin-4-one (pH 7.0, 25°C); Bos taurus [Pietsch 2002]
- 0.002 mM for (1S, alphaR)-2'-N-alpha-methylbenzylcarbamyl-1,1'-bi-2-naphthol (pH 7.0, 25°C); Bos taurus [Chiou 2005]
- 0.002 mM for benzene-1,4-di-N-t-butylcarbamate (in sodium phosphate buffer (0.1 M, pH 7.0), at 25°C); Sus scrofa [Chiou 2008]
- 0.00215 mM for 2-(dimethylamino)-1,2,5,6,7,8-hexahydro-4H-(1)benzothieno(2,3-d)(1,3)oxazin-4-one (pH 7.0); Bos taurus [Pietsch 2005]
- 0.0022 mM for 6-chloro-3-(cyclohexylmethyl)-2H-pyran-2-one (pH 7.4, 25°C); Sus scrofa [Stoddard Hatch 2002]
- 0.0023 mM for 6-chloro-3-cyclohexyl-2H-pyran-2-one (pH 7.4, 25°C); Sus scrofa [Stoddard Hatch 2002]
- 0.0025 mM for (S)-exo-2-norbornyl-N-n-butylcarbamate (in sodium phosphate buffer (0.1 M, pH 7.0), at 25°C); Sus scrofa [Lin 2011]
- 0.0026 mM for 4-nitrophenyl-N-butyl carbamate (pH 7.0, 25°C, pre-steady-state kinetic); Sus scrofa [Lin 2000]
- 0.0031 mM for bisphenol A methacrylate (pH 7.0, 22°C room temperature); Bos taurus [Smith 2001]
- 0.0032 mM for 4-nitrophenyl-N-hexyl carbamate (pH 7.0, 25°C, pre-steady-state kinetic); Sus scrofa [Lin 2000]
- 0.0036 mM for 4-chloro-3-propoxyisocoumarin; Sus scrofa [Heynekamp 2008]
- 0.0036 mM for 4-nitrophenyl-N-octyl carbamate (pH 7.0, 25°C, pre-steady-state kinetic); Sus scrofa [Lin 2000]
- 0.0038 mM for 4-nitrophenyl-N-allyl carbamate (pH 7.0, 25°C, pre-steady-state kinetic); Sus scrofa [Lin 2000]
- 0.004 mM for benzene-1,2-di-N-benzylcarbamate (in sodium phosphate buffer (0.1 M, pH 7.0), at 25°C); Sus scrofa [Chiou 2008]
- 0.0043 mM for 2-(diethylamino)-5,6-dimethyl-4H-thieno(2,3-d)(1,3)oxazin-4-one (pH 7.0); Bos taurus [Pietsch 2005]
- 0.00431 mM for 2-(dimethylamino)-5,6,7,8-tetrahydro-4H-[1]benzothieno[2,3-d][1,3]oxazin-4-one (pH 7.0, 30°C, recombinant enzyme); Homo sapiens [Dato 2018]
- 0.00434 mM for 2-(dimethylamino)-6,7-dihydro-4H,5H-cyclopenta[4,5]thieno[2,3-d][1,3]oxazin-4-one (pH 7.0, 30°C, recombinant enzyme); Homo sapiens [Dato 2018]
- 0.0044 mM for 4-nitrophenyl-N-methylphenyl carbamate (pH 7.0, 25°C, pre-steady-state kinetic); Sus scrofa [Lin 2000]
- 0.0044 mM for 6-chloro-3-(4-cyclohexylbutyl)-2H-pyran-2-one (CRL1, pH 7.4, 25°C); Limtongozyma cylindracea [Stoddard Hatch 2002]
- 0.005 mM for benzene-1,4-di-N-benzylcarbamate (in sodium phosphate buffer (0.1 M, pH 7.0), at 25°C); Sus scrofa [Chiou 2008]
- 0.0057 mM for 2-morpholin-4-yl-5,6,7,8-tetrahydro-4H-1-benzothieno(2,3-d)(1,3)oxazin-4-one (pH 7.0); Bos taurus [Pietsch 2005]
- 0.0057 mM for 4-chloro-3-cyclohexylmethoxy-7-nitroisocoumarin; Sus scrofa [Heynekamp 2008]
- 0.00576 mM for 2-(dimethylamino)-1,5,6,8-tetrahydro-2H,4H-thiopyrano(4',3':4,5)thieno(2,3-d)(1,3)oxazin-4-one (pH 7.0); Bos taurus [Pietsch 2005]
- 0.0058 mM for 4-nitrophenyl-N-chloroethyl carbamate (pH 7.0, 25°C, pre-steady-state kinetic); Sus scrofa [Lin 2000]
- 0.006 mM for (1S, alphaS)-2'-N-alpha-methylbenzylcarbamyl-1,1'-bi-2-naphthol (pH 7.0, 25°C); Bos taurus [Chiou 2005]
- 0.006 mM for 2-(diethylamino)-6,7,8,9-tetrahydro-4H,5H-cyclohepta(4,5)thieno(2,3-d)(1,3)oxazin-4-one (pH 7.0); Bos taurus [Pietsch 2005]
- 0.0064 mM for 2-(diethylamino)-5-isopropyl-4H-thieno(2,3-d)(1,3)oxazin-4-one (pH 7.0); Bos taurus [Pietsch 2005]
- 0.0065 mM for 3-butoxy-4-chloroisocoumarin; Sus scrofa [Heynekamp 2008]
- 0.007 mM for benzene-1,2-di-N-n-octylcarbamate (in sodium phosphate buffer (0.1 M, pH 7.0), at 25°C); Sus scrofa [Chiou 2008]
- 0.0075 mM for 2-(diethylamino)-4H-(1)benzothieno(2,3-d)(1,3)oxazin-4-one (pH 7.0); Bos taurus [Pietsch 2005]
- 0.009 mM for (R)-endo-2-norbornyl-N-n-butyl-carbamate (in sodium phosphate buffer (0.1 M, pH 7.0), at 25°C); Sus scrofa [Lin 2011]
- 0.01 mM for N-[3,5-bis(trifluoromethyl)phenyl]-N'-[3-(1,3-dioxo-1,3-dihydro-2H-isoindol-2-yl)propyl]urea (pH 7.0, 30°C, recombinant enzyme); Homo sapiens [Dato 2018]
- 0.011 mM for 6-chloro-3-(3-cyclohexylpropyl)-2H-pyran-2-one (CRL1, pH 7.4, 25°C); Limtongozyma cylindracea [Stoddard Hatch 2002]
- 0.0118 mM for N-[3,5-bis(trifluoromethyl)phenyl]-N'-[4-(1,3-dioxo-1,3-dihydro-2H-isoindol-2-yl)butyl]urea (pH 7.0, 30°C, recombinant enzyme); Homo sapiens [Dato 2018]
- 0.012 mM for 6-chloro-3-(cyclohexylmethyl)-2H-pyran-2-one (CRL3, pH 7.4, 25°C); Limtongozyma cylindracea [Stoddard Hatch 2002]
- 0.013 mM for 6-chloro-5-(2-cyclohexylethyl)-3-methyl-2H-pyran-2-one (CRL3, pH 7.4, 25°C); Limtongozyma cylindracea [Stoddard Hatch 2002]
- 0.016 mM for 6-chloro-3-(2-cyclopentylethyl)-5-methyl-2H-pyran-2-one (CRL3, pH 7.4, 25°C); Limtongozyma cylindracea [Stoddard Hatch 2002]
- 0.017 mM for 7-amino-4-chloro-3-methoxyisocoumarin; Sus scrofa [Heynekamp 2008]
- 0.0187 mM for N-[3,5-bis(trifluoromethyl)phenyl]-N'-[4-(1,3-dioxo-1,3-dihydro-2H-isoindol-2-yl)butyl]urea (pH 7.0, 30°C, recombinant enzyme); Mus musculus [Dato 2018]
- 0.019 mM for 4-chloro-3-methoxy-7-nitroisocoumarin; Sus scrofa [Heynekamp 2008]
- 0.02 mM for benzene-1,2-di-N-n-hexylcarbamate (in sodium phosphate buffer (0.1 M, pH 7.0), at 25°C); Sus scrofa [Chiou 2008]
- 0.025 mM for 3-propoxy-4-(trifluoroacetyl)isocoumarin (Ki above 0.025 mM); Sus scrofa [Heynekamp 2008]
- 0.025 mM for 4-chloro-7-cyclohexanecarboxamide-3-methoxyisocoumarin (Ki above 0.025 mM); Sus scrofa [Heynekamp 2008]
- 0.025 mM for heparin (for CEase-ISF II); Oryctolagus cuniculus [Jamry 1995]
- 0.027 mM for benzene-1,2-di-N-n-butylcarbamate (in sodium phosphate buffer (0.1 M, pH 7.0), at 25°C); Sus scrofa [Chiou 2008]
- 0.03 mM for benzene-1,2-di-N-t-butylcarbamate (in sodium phosphate buffer (0.1 M, pH 7.0), at 25°C); Sus scrofa [Chiou 2008]
- 0.045 mM for 6-chloro-3-(2-cyclopentylethyl)-2H-pyran-2-one (CRL3, pH 7.4, 25°C); Limtongozyma cylindracea [Stoddard Hatch 2002]
- 0.05 mM for Chloropromazine; Homo sapiens [Sando 1985]
- 0.053 mM for 2-(diethylamino)-4H-3,1-benzoxazin-4-one (pH 7.0, 25°C); Bos taurus [Pietsch 2002]
- 0.053 mM for 6-chloro-3-(2-cyclopentylethyl)-5-methyl-2H-pyran-2-one (CRL3, pH 7.4, 25°C); Limtongozyma cylindracea [Stoddard Hatch 2002]
- 0.054 mM for 3-cyclohexylmethoxy-7-nitroisocoumarin; Sus scrofa [Heynekamp 2008]
- 0.058 mM for 6-chloro-3-cyclopentyl-2H-pyran-2-one (CRL3, pH 7.4, 25°C); Limtongozyma cylindracea [Stoddard Hatch 2002]
- 0.062 mM for 4-chloro-3-(5-cyclohexylpentoxy)isocoumarin; Sus scrofa [Heynekamp 2008]
- 0.073 mM for 3-(2-cyclohexylethoxy)-4-trifluoroacetylisocoumarin; Sus scrofa [Heynekamp 2008]
- 0.084 mM for 6-chloro-3-cyclohexyl-2H-pyran-2-one (CRL3, pH 7.4, 25°C); Limtongozyma cylindracea [Stoddard Hatch 2002]
- 0.096 mM for 6-chloro-3-(2-phenylethyl)-2H-pyran-2-one (CRL3, pH 7.4, 25°C); Limtongozyma cylindracea [Stoddard Hatch 2002]
- 0.1 mM for 3-(2-cyclohexylethoxy)-7-nitroisocoumarin (Ki above 0.1 mM); Sus scrofa [Heynekamp 2008]
- 0.1 mM for 3-cyclohexylmethyl-4-(trifluoroacetyl)isocoumarin (Ki above 0.1 mM); Sus scrofa [Heynekamp 2008]
- 0.1 mM for 7-amino-3-(2-bromoethoxy)isocoumarin (Ki above 0.1 mM); Sus scrofa [Heynekamp 2008]
- 0.1 mM for Phenylmethylsulfonylfluoride; Rattus sp. [Natarajan 1996]
- 0.11 mM for 6-chloro-3-(2-cyclohexylethyl)-2H-pyran-2-one (CRL1, pH 7.4, 25°C); Limtongozyma cylindracea [Stoddard Hatch 2002]
- 0.11 mM for 6-chloro-3-cyclohexyl-2H-pyran-2-one (CRL1, pH 7.4, 25°C); Limtongozyma cylindracea [Stoddard Hatch 2002]
- 0.12 mM for 6-chloro-3-(2-phenylethyl)-2H-pyran-2-one (CRL1, pH 7.4, 25°C); Limtongozyma cylindracea [Stoddard Hatch 2002]
- 0.12 mM for 6-chloro-3-(cyclohexylmethyl)-2H-pyran-2-one (CRL1, pH 7.4, 25°C); Limtongozyma cylindracea [Stoddard Hatch 2002]

Enzyme: EC 3.1.1.13: sterol esterase.

References:
[Imanaka 1984] Imanaka, T.; Amanuma-Muto, K.; Ohkuma, S.; Takano, T. Characterization of lysosomal acid lipase purified from rabbit liver (1984), J. Biochem., 96, 1089-1101.
[Natarajan 1996] Natarajan, R.; Ghosh, S.; McLean Grogan, W. Catalytic properties of the purified rat hepatic cytosolic cholesteryl ester hydrolase (1996), Biochem. Biophys. Res. Commun., 225, 413-419.
[Jamry 1995] Jamry, W.; Sasser, T.; Vijaya Kumar, B. Purification and identification of two distinct isoforms of rabbit pancreatic cholesterol esterase (1995), Int. J. Biochem. Cell Biol., 27, 415-423.
[Wee 1993] Wee, S.; McLean Grogan, W. Testicular temperature-labile cholesteryl ester hydrolase (1993), J. Biol. Chem., 268, 8158-8163.
[Tsujita 1993] Tsujita,T.; Okuda, H. Hydrolysis of cholesteryl oleate liquid crystals by hormon-sensitive lipase (1993), J. Biochem., 113, 264-269.
[Tomita 1996] Tomita, T.; Sawamura, F.; Uetsuka, R.; Chiba, T.; Miura, S.; Ikeda, M.; Tomita, I. Inhibition of cholesterylester accumulation by 17beta-estradiol in macrophages through activation of neutral cholesterol esterase (1996), Biochim. Biophys. Acta, 1300, 210-218.
[Harrison 1990] Harrison, E.H.; Bernard, D.W.; Scholm, P.; Quinn, D.M.; Rothblat, G.H.; Glick, J.M. Inhibitors of neutral cholesteryl ester hydrolase (1990), J. Lipid Res., 31, 2187-2193.
[Negre 1987] Negre, A.; Salvayre, R.; Rogalle, P.; Dang, Q.Q.; Douste-Blazy, L. Acyl-chain specificity and properties of cholesterol esterases from normal and Wolman lymphoid cell lines (1987), Biochim. Biophys. Acta, 918, 76-82.
[Tuhackovaá 1980] Tuhackovaá, Z.; Kriz, O.; Hradec, J. Purification and some properties of a cholesterol esterase from rat liver (1980), Biochim. Biophys. Acta, 617, 439-445.
[Brown 1980] Brown, W.J.; Sgoutas, D.S. Purification of rat liver lysosomal cholesteryl ester hydrolase (1980), Biochim. Biophys. Acta, 617, 305-317.
[Slotte 1986] Slotte, J.P.; Ekman, S. Synthesis and hydrolysis of cholesteryl esters by isolated rat-liver lysosomes and cell-free extracts of human lung fibroblasts (1986), Biochim. Biophys. Acta, 879, 221-228.
[Sando 1985] Sando, G.N.; Rosenbaum, L.M. Human lysosomal acid lipase/cholesteryl ester hydrolase. Purification and properties of the form secreted by fibroblasts in microcarrier culture (1985), J. Biol. Chem., 260, 15186-15193.
[Feaster 1997] Feaster, S.R.; Quinn, D.M. Mechanism-based inhibitors of mammalian cholesterol esterase (1997), Methods Enzymol., 286, 231-252.
[Durham 1984] Durham, L.A.; McLean Grogan, W. Characterization of multiple forms of cholesteryl ester hydrolase in the rat testis (1984), J. Biol. Chem., 259, 7433-7438.
[Cook 1983a] Cook, K.G.; Colbran, R.J.; Snee, J.; Yeaman, S.J. Cytosolic cholesterol ester hydrolase from bovine corpus luteum. Its purification, identification, and relationship to hormone-sensitive lipase (1983), Biochim. Biophys. Acta, 752, 46-53.
[Hajjar 1983] Hajjar, D.P.; Minick, C.R.; Fowler, S. Arterial neutral cholesteryl esterase. A hormone-sensitive enzyme distinct from lysosomal cholesteryl esterase (1983), J. Biol. Chem., 258, 192-198.
[Thomas 1983] Thomas, D.G.; Yeaman, S.J. Partial purification and characterization of bovine testicular cholesteryl ester hydrolase (1983), Biochem. Soc. Trans., 11, 704.
[Cook 1983b] Cook, K.G.; Colbran, R.J.; Yeaman, S.J. The identity of the cholesteryl ester hydrolase of bovine corpus luteum (1983), Biochem. Soc. Trans., 11, 703.
[Taketani 1981] Taketani, S.; Nishino, T.; Katsuki, H. Purification and properties of sterol-ester hydrolase from Saccharomyces cerevisiae (1981), J. Biochem., 89, 1667-1673.
[Momsen 1977] Momsen, W.E.; Brockman, H.L. Purification and characterization of cholesterol esterase from porcine pancreas (1977), Biochim. Biophys. Acta, 486, 103-113.
[Hyun 1972] Hyun, J.; Treadwell, C.R.; Vahouny, G.V. Pancreatic juice cholesterol esterase. Studies on molecular weight and bile salt-induced polymerization (1972), Arch. Biochem. Biophys., 152, 233-242.
[van Berkel 1980] van Berkel, T.J.C.; Vaandrager H.; Kruijt, J.K.; Koster, J.F. Characteristics of acid lipase and acid cholesteryl esterase activity in parenchymal and non-parenchymal rat liver cells (1980), Biochim. Biophys. Acta, 617, 446-457.
[Smith 2001] Smith, R.E.; Burmaster, S.; Glaros, A.G.; Eick, J.D.; Walde, P.; Kostoryz, E.L.; Yourtee, D.M. Aromatic dental monomers affect the activity of cholesterol esterase (2001), Biochim. Biophys. Acta, 1550, 100-106.
[Stoddard Hatch 2002] Stoddard Hatch, M.; Brown, W.M.; Deck, J.A.; Hunsaker, L.A.; Deck, L.M.; Vander Jagt, D.L. Inhibition of yeast lipase (CRL1) and cholesterol esterase (CRL3) by 6-chloro-2-pyrones: comparison with porcine cholesterol esterase (2002), Biochim. Biophys. Acta, 1596, 381-391.
[Calero-Rueda 2002] Calero-Rueda, O.; Plou, F.J.; Ballesteros, A.; Martinez, A.T.; Martinez, M.J. Production, isolation and characterization of a sterol esterase from Ophiostoma piceae (2002), Biochim. Biophys. Acta, 1599, 28-35.
[Lin 2000] Lin, G.; Liao, W.C.; Chiou, S.Y. Quantitative structure-activity relationships for the pre-steady-state inhibition of cholesterol esterase by 4-nitrophenyl-N-substituted carbamates (2000), Bioorg. Med. Chem., 8, 2601-2607.
[Sugihara 2002] Sugihara, A.; Shimada, Y.; Nomura, A.; Terai, T.; Imayasu, M.; Nagai, Y.; Nagao, T.; Watanabe, Y.; Tominaga, Y. Purification and characterization of a novel cholesterol esterase from Pseudomonas aeruginosa, with its application to cleaning lipid-stained contact lenses (2002), Biosci. Biotechnol. Biochem., 66, 2347-2355.
[Pietsch 2002] Pietsch, M.; Gutschow, M. Alternate substrate inhibition of cholesterol esterase by thieno[2,3-d][1,3]oxazin-4-ones (2002), J. Biol. Chem., 277, 24006-24013.
[Sbarra 2005] Sbarra, V.; Ristorcelli, E.; Petit-Thevenin, J.L.; Teissedre, P.L.; Lombardo, D.; Verine, A. In vitro polyphenol effects on activity, expression and secretion of pancreatic bile salt-dependent lipase (2005), Biochim. Biophys. Acta, 1736, 67-76.
[Chiou 2005] Chiou, S.Y.; Lai, C.Y.; Lin, L.Y.; Lin, G. Probing stereoselective inhibition of the acyl binding site of cholesterol esterase with four diastereomers of 2'-N-alpha-methylbenzylcarbamyl-1, 1'-bi-2-naphthol (2005), BMC Biochem., 6, 17.
[Xiang 2006] Xiang, H.; Takaya, N.; Hoshino, T. Novel cholesterol esterase secreted by Streptomyces persists during aqueous long-term storage (2006), J. Biosci. Bioeng., 101, 19-25.
[Pietsch 2005] Pietsch, M.; Gutschow, M. Synthesis of tricyclic 1,3-oxazin-4-ones and kinetic analysis of cholesterol esterase and acetylcholinesterase inhibition (2005), J. Med. Chem., 48, 8270-8288.
[Xiang 2007] Xiang, H.; Masuo, S.; Hoshino, T.; Takaya, N. Novel family of cholesterol esterases produced by actinomycetes bacteria (2007), Biochim. Biophys. Acta, 1774, 112-120.
[Chiou 2006] Chiou, S.Y.; Lai, G.W.; Lin, L.Y.; Lin, G. Kinetics and mechanisms of cholesterol esterase inhibition by cardiovascular drugs in vitro (2006), Indian J. Biochem. Biophys., 43, 52-55.
[Heynekamp 2008] Heynekamp, J.J.; Hunsaker, L.A.; Vander Jagt, T.A.; Royer, R.E.; Deck, L.M.; Vander Jagt, D.L. Isocoumarin-based inhibitors of pancreatic cholesterol esterase (2008), Bioorg. Med. Chem., 16, 5285-5294.
[Okazaki 2008] Okazaki, H.; Igarashi, M.; Nishi, M.; Sekiya, M.; Tajima, M.; Takase, S.; Takanashi, M.; Ohta, K.; Tamura, Y.; Okazaki, S.; Yahagi, N.; Ohashi, K.; Amemiya-Kudo, M.; Nakagawa, Y.; Nagai, R.; Kadowaki, T.; Osuga, J.; Ishibashi, S. Identification of neutral cholesterol ester hydrolase, a key enzyme removing cholesterol from macrophages (2008), J. Biol. Chem., 283, 33357-33364.
[Chiou 2008] Chiou, S.Y.; Lin, M.C.; Hwang, M.T.; Chang, H.G.; Lin, G. Benzene-di-N-substituted carbamates as conformationally constrained substrate analogs of cholesterol esterase (2008), Protein J., 27, 276-282.
[Du 2010] Du, L.; Huo, Y.; Ge, F.; Yu, J.; Li, W.; Cheng, G.; Yong, B.; Zeng, L.; Huang, M. Purification and characterization of novel extracellular cholesterol esterase from Acinetobacter sp. (2010), J. Basic Microbiol., 50 Suppl 1, S30-S36.
[John 2011] John, S.; Thangapandian, S.; Sakkiah, S.; Lee, K.W. Discovery of potential pancreatic cholesterol esterase inhibitors using pharmacophore modelling, virtual screening, and optimization studies (2011), J. Enzyme Inhib. Med. Chem., 26, 535-545.
[Lin 2011] Lin, M.C.; Yeh, S.J.; Chen, I.R.; Lin, G. Stereoselective inhibition of cholesterol esterase by enantiomers of exo- and endo-2-norbornyl-N-n-butylcarbamates (2011), Protein J., 30, 220-227.
[Wei 2014] Wei, Y.; Peng, A.Y.; Wang, B.; Ma, L.; Peng, G.; Du, Y.; Tang, J. Synthesis and biological evaluation of phosphorylated flavonoids as potent and selective inhibitors of cholesterol esterase (2014), Eur. J. Med. Chem., 74, 751-758.
[Sakai 2014] Sakai, K.; Igarashi, M.; Yamamuro, D.; Ohshiro, T.; Nagashima, S.; Takahashi, M.; Enkhtuvshin, B.; Sekiya, M.; Okazak, H.; Osuga, J.I.; Ishibashi, S. Critical role of neutral cholesteryl ester hydrolase 1 in cholesteryl ester hydrolysis in murine macrophages (2014), J. Lipid Res., 55, 2033-2040.
[Dato 2018] Dato, F.M.; Sheikh, M.; Uhl, R.Z.; Schueller, A.W.; Steinkrueger, M.; Koch, P.; Neudoerfl, J.M.; Guetschow, M.; Goldfuss, B.; Pietsch, M. omega-Phthalimidoalkyl aryl ureas as potent and selective inhibitors of cholesterol esterase (2018), ChemMedChem, 13, 1833-1847 .